Diethylhexyl Phthalate
Ctenopharyngodon idella, Comparative Toxicogenomics Database, MeSH D004051

Diethylhexyl Phthalate results in increased expression of protein:
- CASP1, GSDMD, IL18, IL1B, MLKL, MYD88, NLRP3, PYCARD, RIPK1, RIPK3, TLR4 (PMID 37573970)
- BAX, CASP3, KEAP1 (PMID 36368504)

Diethylhexyl Phthalate results in increased expression of mRNA:
- CASP1, GSDMD, IL18, IL1B, IL6, MYD88, NKRF, NLRP3, PYCARD, TLR4, TNF (PMID 37573970)
- BAX, CASP3 (PMID 36368504)

Diethylhexyl Phthalate results in decreased expression of mRNA:
- DEFBL2, HAMP, IL10, IL2, LEAP2 (PMID 37573970)
- BCL2 (PMID 36368504)

Diethylhexyl Phthalate results in decreased expression of protein:
- BCL2, HMOX1 (PMID 36368504)
- CASP8 (PMID 37573970)

Diethylhexyl Phthalate results in increased phosphorylation of protein:
- MAPK1, MAPK3, MAPK8 (PMID 36368504)

Diethylhexyl Phthalate results in decreased activity of protein:
- CAT (PMID 36368504)

Diethylhexyl Phthalate affects the localization of protein:
- NFE2L2 (PMID 36368504)

Interactions in context:
- evodiamine inhibits the reaction [Diethylhexyl Phthalate results in increased expression of BAX protein] (PMID 36368504)
- evodiamine inhibits the reaction [Diethylhexyl Phthalate results in decreased expression of BCL2 mRNA] (PMID 36368504)
- evodiamine inhibits the reaction [Diethylhexyl Phthalate results in decreased expression of BCL2 protein] (PMID 36368504)
- evodiamine inhibits the reaction [Diethylhexyl Phthalate results in increased expression of CASP1 mRNA] (PMID 37573970)
- evodiamine inhibits the reaction [Diethylhexyl Phthalate results in increased expression of CASP1 protein] (PMID 37573970)
- evodiamine inhibits the reaction [Diethylhexyl Phthalate results in increased expression of CASP3 mRNA] (PMID 36368504)
- evodiamine inhibits the reaction [Diethylhexyl Phthalate results in increased expression of CASP3 protein] (PMID 36368504)
- evodiamine inhibits the reaction [Diethylhexyl Phthalate results in decreased expression of CASP8 protein] (PMID 37573970)
- evodiamine inhibits the reaction [Diethylhexyl Phthalate results in decreased activity of CAT protein] (PMID 36368504)
- evodiamine inhibits the reaction [Diethylhexyl Phthalate results in increased expression of GSDMD mRNA] (PMID 37573970)
- evodiamine inhibits the reaction [Diethylhexyl Phthalate results in increased expression of GSDMD protein] (PMID 37573970)
- evodiamine inhibits the reaction [Diethylhexyl Phthalate results in decreased expression of HAMP mRNA] (PMID 37573970)
- evodiamine inhibits the reaction [Diethylhexyl Phthalate results in decreased expression of HMOX1 protein] (PMID 36368504)
- evodiamine inhibits the reaction [Diethylhexyl Phthalate results in decreased expression of IL10 mRNA] (PMID 37573970)
- evodiamine inhibits the reaction [Diethylhexyl Phthalate results in increased expression of IL18 mRNA] (PMID 37573970)
- evodiamine inhibits the reaction [Diethylhexyl Phthalate results in increased expression of IL18 protein] (PMID 37573970)
- evodiamine inhibits the reaction [Diethylhexyl Phthalate results in increased expression of IL1B mRNA] (PMID 37573970)
- evodiamine inhibits the reaction [Diethylhexyl Phthalate results in increased expression of IL1B protein] (PMID 37573970)
- evodiamine inhibits the reaction [Diethylhexyl Phthalate results in decreased expression of IL2 mRNA] (PMID 37573970)
- evodiamine inhibits the reaction [Diethylhexyl Phthalate results in increased expression of IL6 mRNA] (PMID 37573970)
- evodiamine inhibits the reaction [Diethylhexyl Phthalate results in increased expression of KEAP1 protein] (PMID 36368504)
- evodiamine inhibits the reaction [Diethylhexyl Phthalate results in decreased expression of LEAP2 mRNA] (PMID 37573970)
- evodiamine inhibits the reaction [Diethylhexyl Phthalate results in increased phosphorylation of MAPK1 protein] (PMID 36368504)
- evodiamine inhibits the reaction [Diethylhexyl Phthalate results in increased phosphorylation of MAPK3 protein] (PMID 36368504)
- evodiamine inhibits the reaction [Diethylhexyl Phthalate results in increased phosphorylation of MAPK8 protein] (PMID 36368504)
- evodiamine inhibits the reaction [Diethylhexyl Phthalate results in increased expression of MLKL protein] (PMID 37573970)
- evodiamine inhibits the reaction [Diethylhexyl Phthalate results in increased expression of MYD88 mRNA] (PMID 37573970)
- evodiamine inhibits the reaction [Diethylhexyl Phthalate results in increased expression of MYD88 protein] (PMID 37573970)
- evodiamine inhibits the reaction [Diethylhexyl Phthalate affects the localization of NFE2L2 protein] (PMID 36368504)
- evodiamine inhibits the reaction [Diethylhexyl Phthalate results in increased expression of NKRF protein] (PMID 37573970)
- evodiamine inhibits the reaction [Diethylhexyl Phthalate results in increased expression of NLRP3 mRNA] (PMID 37573970)
- evodiamine inhibits the reaction [Diethylhexyl Phthalate results in increased expression of NLRP3 protein] (PMID 37573970)
- evodiamine inhibits the reaction [Diethylhexyl Phthalate results in increased expression of PYCARD mRNA] (PMID 37573970)
- evodiamine inhibits the reaction [Diethylhexyl Phthalate results in increased expression of PYCARD protein] (PMID 37573970)
- evodiamine inhibits the reaction [Diethylhexyl Phthalate results in increased expression of RIPK1 protein] (PMID 37573970)
- evodiamine inhibits the reaction [Diethylhexyl Phthalate results in increased expression of RIPK3 protein] (PMID 37573970)
- evodiamine inhibits the reaction [Diethylhexyl Phthalate results in increased expression of TLR4 mRNA] (PMID 37573970)
- evodiamine inhibits the reaction [Diethylhexyl Phthalate results in increased expression of TLR4 protein] (PMID 37573970)
- evodiamine inhibits the reaction [Diethylhexyl Phthalate results in increased expression of TNF mRNA] (PMID 37573970)

Effects on cell and tissue processes:
- Diethylhexyl Phthalate results in increased apoptotic process, in Hepatocytes, Cell Line (PMID 36368504)
- evodiamine inhibits the reaction [Diethylhexyl Phthalate results in increased apoptotic process], in Hepatocytes, Cell Line (PMID 36368504)
- Diethylhexyl Phthalate results in decreased cellular metabolic process, in Hepatocytes, Cell Line (PMID 36368504)
- evodiamine inhibits the reaction [Diethylhexyl Phthalate results in decreased cellular metabolic process], in Hepatocytes, Cell Line (PMID 36368504)
- Diethylhexyl Phthalate results in decreased glutathione peroxidase activity, in Hepatocytes, Cell Line (PMID 36368504)
- evodiamine inhibits the reaction [Diethylhexyl Phthalate results in decreased glutathione peroxidase activity], in Hepatocytes, Cell Line (PMID 36368504)
- Diethylhexyl Phthalate results in increased lactate dehydrogenase activity, in Hepatocytes, Cell Line (PMID 37573970)
- evodiamine inhibits the reaction [Diethylhexyl Phthalate results in increased lactate dehydrogenase activity], in Hepatocytes, Cell Line (PMID 37573970)
- Diethylhexyl Phthalate results in increased lipid oxidation, in Hepatocytes, Cell Line (PMID 36368504)
- [Diethylhexyl Phthalate results in increased lipid oxidation] which results in increased abundance of Malondialdehyde, in Hepatocytes, Cell Line (PMID 36368504)
- evodiamine inhibits the reaction [[Diethylhexyl Phthalate results in increased lipid oxidation] which results in increased abundance of Malondialdehyde], in Hepatocytes, Cell Line (PMID 36368504)
- Diethylhexyl Phthalate results in increased necroptotic process, in Hepatocytes, Cell Line (PMID 37573970)
- evodiamine inhibits the reaction [Diethylhexyl Phthalate results in increased necroptotic process], in Hepatocytes, Cell Line (PMID 37573970)
- Diethylhexyl Phthalate affects protein import into nucleus, in Hepatocytes, Cell Line (PMID 36368504)
- [Diethylhexyl Phthalate affects protein import into nucleus] which results in decreased import of NFE2L2 protein, in Hepatocytes, Cell Line (PMID 36368504)
- evodiamine inhibits the reaction [[Diethylhexyl Phthalate affects protein import into nucleus] which results in decreased import of NFE2L2 protein], in Hepatocytes, Cell Line (PMID 36368504)
- Diethylhexyl Phthalate results in increased reactive oxygen species metabolic process, in Hepatocytes, Cell Line (PMID 36368504, 37573970)
- [Diethylhexyl Phthalate results in increased reactive oxygen species metabolic process] which results in increased abundance of Reactive Oxygen Species, in Hepatocytes, Cell Line (PMID 36368504, 37573970)
- evodiamine inhibits the reaction [[Diethylhexyl Phthalate results in increased reactive oxygen species metabolic process] which results in increased abundance of Reactive Oxygen Species], in Hepatocytes, Cell Line (PMID 36368504, 37573970)
- Diethylhexyl Phthalate results in decreased superoxide dismutase activity, in Hepatocytes, Cell Line (PMID 36368504)
- evodiamine inhibits the reaction [Diethylhexyl Phthalate results in decreased superoxide dismutase activity], in Hepatocytes, Cell Line (PMID 36368504)
